# IRS4, Irs4p (Saccharomyces cerevisiae S288c)

Lipid-related gene in the LIPID MAPS Proteome Database (LMP006912). Gene ID 853889. UniProt P36115.

Synonyms: -
Function: With TAX4, acts as a positive regulator of INP51 activity and phosphatidylinositol 4,5-bisphosphate turnover. Negatively regulates signaling through the cell integrity pathway, including the MAP kinase SLT2. Seems also to be involved in rDNA silencing. {ECO:0000269 PubMed:10082585, ECO:0000269 PubMed:15265867}.
Similarity: Belongs to the IRS4 family
Similarity: Belongs to the IRS4 family. {ECO:0000305}.
Similarity: Contains 1 EH domain
Similarity: Contains 1 EH domain. {ECO:0000305}.
Subunit: Interacts with INP51
Subunit: Interacts with INP51. {ECO:0000269 PubMed:15265867}.
GO function: calcium ion binding (IEA)
GO process: autophagy (IGI); cellular response to starvation (IGI); chromatin silencing at rDNA (IMP); fungal-type cell wall organization (IGI); inositol lipid-mediated signaling (IGI); lipid metabolic process (IEA)
GO component: pre-autophagosomal structure (IDA)
Domains: EF-hand domain pair; EPS15_homology